HIST1H2AD: innate immunity interactions
Curated in InnateDB. Organism: Homo sapiens.

Complex of 103 interactors (physical association). anti bait coimmunoprecipitation, peripheral blood, PMID 22278372